Heme O biosynthesis in Mycobacterium leprae (strain TN)

Class: Porphyrin-containing compound metabolism

Sub-pathway: heme O from protoheme
Step 1 of 1: Protoheme IX farnesyltransferase, gene ctaB (ML0584), UniProt Q9CCN4, EC 2.5.1.141
  heme b + (2E,6E)-farnesyl diphosphate + H2O = Fe(II)-heme o + diphosphate [RHEA:28070]
  Location: Cell membrane; Multi-pass membrane protein
  Evidence for the pathway: by sequence model
